Transcription factor: BPTF (bromodomain PHD finger transcription factor)
Species: Homo sapiens
Database: TRRUST v2
Content: regulatory links found by sentence-based text mining and checked by hand

Targets, direction not stated (1):
- HOXC8 (homeobox C8): PMID 16728976
